Organism: Mus musculus

Receptors in cell-cell communication lists:
Sdc1 (Syndecan-1): listed by CellChatDB v2, LIANA mouse consensus, OmniPath ligrecextra; TENASCIN signalling; ecm-receptor; KEGG: mmu04512; stimulation
Itga2b+Itgb3: listed by CellChatDB v2, LIANA mouse consensus; TENASCIN signalling; ecm-receptor; KEGG: mmu04512
Itga8+Itgb1: listed by CellChatDB v2, LIANA mouse consensus; TENASCIN signalling; ecm-receptor; KEGG: mmu04512
Itga9+Itgb1: listed by CellChatDB v2, LIANA mouse consensus; TENASCIN signalling; ecm-receptor; KEGG: mmu04512
Itgav+Itgb3: listed by CellChatDB v2, LIANA mouse consensus; TENASCIN signalling; ecm-receptor; KEGG: mmu04512
Itgav+Itgb6: listed by CellChatDB v2, LIANA mouse consensus; TENASCIN signalling; ecm-receptor; KEGG: mmu04512
Sdc4 (Syndecan-4): listed by CellChatDB v2, OmniPath ligrecextra; TENASCIN signalling; ecm-receptor; KEGG: mmu04512; stimulation

Ligand: Tnn
Protein name: Tenascin-N